# biogenesis of lysosome-related organelles complex 1 subunit 4
KEGG ortholog K08366
Symbol: BLOC1S4, CNO

[Pathways]
  Lysosome (map04142)

[Functional classification]
  KEGG Orthology (KO) > Brite Hierarchies > Protein families: genetic information processing > Membrane trafficking
  Membrane trafficking > Endosome - Lysosome transport > Others > BLOC-1 complex

[Genes in model organisms]
  Homo sapiens (human): BLOC1S4
  Mus musculus (house mouse): Bloc1s4
  Drosophila melanogaster (fruit fly): Blos4
  Rattus norvegicus (rat): Bloc1s4
  Danio rerio (zebrafish): bloc1s4

[Cross-references]
  GO: 0031083

[References]
  Ciciotte SL et al. Cappuccino, a mouse model of Hermansky-Pudlak syndrome, encodes a novel protein that is part of the pallidin-muted complex (BLOC-1). Blood 101:4402-7 (2003) doi:10.1182/blood-2003-01-0020
